Organism: Homo sapiens
Category: Metabolite Pathway / Physiological

Description:
The Gs alpha subunit (Gαs, Gsα) is a subunit of the heterotrimeric G protein Gs that stimulates the cAMP-dependent pathway by activating adenylyl cyclase. Gsα is a GTPase that functions as a cellular signaling protein. Gsα is the founding member of one of the four families of heterotrimeric G proteins, defined by the alpha subunits they contain: the Gαs family, Gαi/Gαo family, Gαq family, and Gα12/Gα13 family. The Gs-family has only two members: the other member is Golf, named for its predominant expression in the olfactory system. In humans, Gsα is encoded by the GNAS complex locus, while Golfα is encoded by the GNAL gene. The general function of Gs is to activate intracellular signaling pathways in response to activation of cell surface G protein-coupled receptors (GPCRs). GPCRs function as part of a three-component system of receptor-transducer-effector. The transducer in this system is a heterotrimeric G protein, composed of three subunits: a Gα protein such as Gsα, and a complex of two tightly linked proteins called Gβ and Gγ in a Gβγ complex. When not stimulated by a receptor, Gα is bound to GDP and to Gβγ to form the inactive G protein trimer. When the receptor binds an activating ligand outside the cell (such as a hormone or neurotransmitter), the activated receptor acts as a guanine nucleotide exchange factor to promote GDP release from and GTP binding to Gα, which drives dissociation of GTP-bound Gα from Gβγ. In particular, GTP-bound, activated Gsα binds to adenylyl cyclase to produce the second messenger cAMP, which in turn activates the cAMP-dependent protein kinase (also called Protein Kinase A or PKA). Cellular effects of Gsα acting through PKA are described here. Although each GTP-bound Gsα can activate only one adenylyl cyclase enzyme, amplification of the signal occurs because one receptor can activate multiple copies of Gs while that receptor remains bound to its activating agonist, and each Gsα-bound adenylyl cyclase enzyme can generate substantial cAMP to activate many copies of PKA. H2 receptors are positively coupled to adenylate cyclase via Gs alpha subunit. It is a potent stimulant of cAMP production, which leads to activation of protein kinase A. PKA functions to phosphorylate certain proteins, affecting their activity. Activation of the H2 receptor results in the following physiological responses: stimulation of gastric acid secretion (Target of anti-histaminergics (H2 receptors) for peptic ulcer disease and GERD), smooth muscle relaxation (Experimental histamine H2 receptor agonist used for asthma and COPD), and vasodilation – PKA activity causes phosphorylation of MLCK, decreasing its activity, resulting in MLC of myosin being dephosphorylated by MLCP and thus inhibiting contraction. The smooth muscle relaxation leads to vasodilation.

Proteins:
Myosin light chain kinase, smooth muscle (MYLK, Q15746); Adenylate cyclase type 9 (ADCY9, O60503); Myosin light chain 3 (MYL3, P08590); Inositol 1,4,5-trisphosphate receptor type 1 (ITPR1, Q14643); Voltage-dependent L-type calcium channel subunit beta-1 (CACNB1, Q02641); Voltage-dependent L-type calcium channel subunit alpha-1C (CACNA1C, Q13936); Intermediate conductance calcium-activated potassium channel protein 4 (KCNN4, O15554); Voltage-dependent calcium channel subunit alpha-2/delta-1 (CACNA2D1, P54289); Calmodulin; Phospholipase; Kinase

Genes in the diagram:
PRKAR1A, PRKAR2A, PRKCA, GNB1, PPP1CB, CALM1, PLCB1, GNAS, GNGT1

Compounds and other labels in the diagram:
Calcium; diacylglycerol; Guanosine diphosphate; Guanosine triphosphate; Guanosine triphosphate adenosine; Histamine; Inhibition; Inositol 1,4,5-trisphosphate; Magnesium; Manganese; Phosphate; Phosphatidylinositol 4,5-bisphosphate; Potassium; Protein; Triphosphate

References:
PMID 29126136, PMID 15272499, PMID 3113327, PMID 7579038, PMID 9311023, PMID 4024912, PMID 3417683, PMID 3357795, PMID 2789520, PMID 10198165, PMID 8575746, PMID 9160829, PMID 6385987, PMID 7925473

Pathway: Gs Histaminic Smooth Muscle Relaxation (SMP0126967, PW128584)